Pathway figure: Molecular Pathways Driving Chronic Neuroinflammation in Aged SCI
Paper: Spinal Cord Injury and Ageing: The Role of Chronic Neuroinflammation. Tianwei Wang, et al. Aging Dis. 2026 Jun 9;17(4). PMC13256609, F3
Candidate Homo sapiens genes, from OCR of the figure and alias matching: CYBB, CCL3, ASPRV1, IL6, NFKB1, TNF, NLRP3, STS, PYCARD

Caption: Molecular Pathways Driving Chronic Neuroinflammation in Aged SCI. This figure outlines the key molecular mechanisms underlying chronic neuroinflammation following SCI in the aged population. It illustrates how oxidative stress, the SASP, impaired autophagy, the release of pro-inflammatory cytokines, and activation of the NLRP3 inflammasome interact primarily through the NF-κB signaling pathway to drive sustained inflammatory responses. In the aged spinal cord post-injury, the accumulation of DAMPs and ROS initiates these interconnected signaling cascades, leading to persistent damage and inflammatory activation of neurons and glial cells. These pathological processes collectively contribute to chronic tissue degeneration and impaired regeneration in the aging spinal cord
